Complex: Nuclear cap-binding complex
Organism: Saccharomyces cerevisiae S288C
Complex Portal accession: CPX-1657
Also called: CBP20-CBP80 complex; CBC; Cap complex
Assembly: Heterodimer

Binds co-transcriptionally to the 5-prime, m7GpppG-cap (m7G-cap) structures of all RNA polymerase II transcripts (mRNAs and pre-miRNAs). Required for processes such as pre-mRNA splicing through commitment complex and spliceosome formation, export of mRNA out of the nucleus in association with NPL3 (Q01560), degradation of nuclear mRNAs, primary miRNA processing and miRNA-mediated RNA interference. In the cytosol, importin-beta interacts with CBC-bound importin-alpha (CPX-1068) and promotes the dissociation of the RNA from CBC. Importin-complex-bound CBC gets reimported into the nucleus for reuse.

Properties: CBC2 directly binds the capped RNAs and STO1 is required to stabilize the movement of the N-terminal loop of CBC2 and lock the CBC into a high affinity cap-binding state with the cap structure. In contrast to metazoans, yeast cap-binding complex is not involved in the nuclear export of capped U snRNAs (PMID:15547136) nor in nonsense-mediated decay.

Gene Ontology: RNA 7-methylguanosine cap binding (GO:0000340); mRNA binding (GO:0003729); mRNA splicing, via spliceosome (GO:0000398); nuclear cap binding complex (GO:0005846); nuclear-transcribed mRNA catabolic process (GO:0000956); mRNA 3'-end processing (GO:0031124); RNA cap binding (GO:0000339); nucleus (GO:0005634); primary miRNA processing (GO:0031053); mRNA transcription from RNA polymerase II promoter (GO:0042789); mRNA export from nucleus (GO:0006406); response to osmotic stress (GO:0006970)

Components:
1. STO1 (Nuclear cap-binding protein complex subunit 1, UniProt P34160), 1 copy
2. CBC2 (Nuclear cap-binding protein subunit 2, UniProt Q08920), 1 copy

Evidence: biological system reconstruction evidence based on inference from background scientific knowledge used in manual assertion (ECO:0005547)
References: PMID 24354960, PMID 15547136